Organism: Homo sapiens

Receptors in cell-cell communication lists:
ADRB2 (Beta-2 adrenergic receptor): listed by CellTalkDB, LIANA consensus, LRdb, OmniPath ligrecextra; PMID 32196115
LDLR (Low-density lipoprotein receptor): listed by CellTalkDB, LIANA consensus, LRdb, OmniPath ligrecextra; PMID 32196115
LRP2 (Low-density lipoprotein receptor-related protein 2): listed by CellTalkDB, LIANA consensus, LRdb, OmniPath ligrecextra; PMID 32196115

Ligand: ARPC5
Protein name: Actin-related protein 2/3 complex subunit 5